Summary for Inhibitors of the upstream hepcidin signaling: IL-6/IL6R/JAK/STAT3 and BMP/SMAD pathway
Inflammation Mediated Hepcidin-Ferroportin Pathway and Its Therapeutic Window in Breast Cancer. Tewodros Shibabaw, et al. Breast Cancer (Dove Med Press). 2020;12:165-180. PMC7585830, F5

Summary for Inhibitors of the upstream hepcidin signaling: IL-6/IL6R/JAK/STAT3 and BMP/SMAD pathway. MicroRNAs (miRNAs) are a class of small non-coding RNAs or untranslated RNA types that function as guide molecules in post-transcriptional RNA silencing. In miRNA 5′ ends are usually the site of interaction with target mRNA.

Possible Homo sapiens genes, matched automatically to the figure's text: BMP6, MIR122, HJV, JAK2, STAT3, SMAD4, HAMP
Possible Mus musculus genes, matched automatically to the figure's text: Bmp6, Mir122, Mir218, Hjv, Jak2, Stat3, Smad4, Hamp
